Caption: Proposed PCB 52 metabolic pathway in rats based on the metabolites detected in the targeted GC-MS/MS and the Nt-LCMS analyses, see text for details. CYP, cytochrome P450 enzyme; SULT, sulfotransferase; COMT, catechol-O-methyltransferase
Paper: Disposition and Metabolomic Effects of 2,2’,5,5’-Tetrachlorobiphenyl in Female Rats Following Intraperitoneal Exposure. Amanda Bullert, et al. bioRxiv. 2023 Aug 09;NA(NA). PMC10441371, F6
Pathway figure: Proposed PCB 52 metabolic pathway in rats based on the metabolites detected in the targeted GC-MS/MS and the Nt-LCMS analyses, see text for details
